Candidate Homo sapiens genes, from OCR of the figure and alias matching: STAT3, AIR, MICE
Candidate Mus musculus genes, from OCR of the figure and alias matching: Stat3, ras, wd

Caption: IL-6 signaling pathway and overall experimental timeline. A IL-6 pro-inflammatory trans-signaling found in neurons, microglia, and astrocytes within the brain. sIL-6R binds to IL-6 which then binds to gp130 (IL6ST) forming the IL-6/IL-6R/gp130 complex. Assembly of this complex leads to activation of intracellular signaling pathways. Presence of IL-6R Ab blocks this signaling by binding to sIL-6R, thus preventing the association of sIL-6R with IL-6 (Created with BioRender.com). B The chronic intermittent ethanol – two-bottle choice (CIE-2BC) paradigm was used for all studies in mice. Briefly, alcohol intake (g/kg) is monitored during baseline (BL) two-bottle choice (2BC), and during each 2BC session following vapor/air exposure (total 4–5 rounds of vapor/air-2BC sessions; CIE 1–4 or 5). For full experimental details, please see the methods section
Paper: Translational evidence for increased central amygdala IL-6 activity in alcohol dependence. Celsey M. St. Onge, et al. J Neuroinflammation. 2026;23(NA). PMC13292440, F1
Pathway figure: IL-6 signaling pathway and overall experimental timeline
